L-valine biosynthesis in Picrophilus torridus (strain ATCC 700027 / DSM 9790 / JCM 10055 / NBRC 100828 / KAW 2/3)

Class: Amino-acid biosynthesis

Sub-pathway: L-valine from pyruvate
Step 3 of 4: Dihydroxy-acid dehydratase, gene ilvD (PTO1437), UniProt Q6KZ30, EC 4.2.1.9
  (2R)-2,3-dihydroxy-3-methylbutanoate => 3-methyl-2-oxobutanoate + H2O [RHEA:24809]
  (2R,3R)-2,3-dihydroxy-3-methylpentanoate => (S)-3-methyl-2-oxopentanoate + H2O [RHEA:27694]
  Cofactors: [2Fe-2S] cluster, Mg(2+)
  Function: Functions in the biosynthesis of branched-chain amino acids. Catalyzes the dehydration of (2R,3R)-2,3-dihydroxy-3-methylpentanoate (2,3-dihydroxy-3-methylvalerate) into 2-oxo-3-methylpentanoate (2-oxo-3-methylvalerate) and of (2R)-2,3-dihydroxy-3-methylbutanoate (2,3-dihydroxyisovalerate) into 2-oxo-3-methylbutanoate (2-oxoisovalerate), the penultimate precursor to L-isoleucine and L-valine, respectively.
  Evidence for the pathway: by sequence model
